Ditiocarb
Sus scrofa, Comparative Toxicogenomics Database, MeSH D004050

Ditiocarb results in decreased activity of protein:
- SOD1 (PMID 11861319)

Interactions in context:
- Ditiocarb promotes the reaction [Sodium Selenite inhibits the reaction [POMC protein results in increased secretion of Hydrocortisone]] (PMID 21466817)
- SOD1 protein affects the susceptibility to [Ditiocarb co-treated with 6-anilino-5,8-quinolinedione] (PMID 11861319)
